Organism: Coxiella burnetii (strain Dugway 5J108-111)

Sub-pathway: (R)-pantoate from 3-methyl-2-oxobutanoate
Step 1 of 2: 3-methyl-2-oxobutanoate hydroxymethyltransferase, gene panB (CBUD_1649), UniProt A9KEG7, EC 2.1.2.11
  (6R)-5,10-methylene-5,6,7,8-tetrahydrofolate + 3-methyl-2-oxobutanoate + H2O = 2-dehydropantoate + (6S)-5,6,7,8-tetrahydrofolate [RHEA:11824]
  Cofactors: Mg(2+)
  Location: Cytoplasm
  Function: Catalyzes the reversible reaction in which hydroxymethyl group from 5,10-methylenetetrahydrofolate is transferred onto alpha-ketoisovalerate to form ketopantoate.
  Evidence for the pathway: by sequence model

Sub-pathway: (R)-pantothenate from (R)-pantoate and beta-alanine
Step 1 of 1: Pantothenate synthetase, gene panC (CBUD_1650), UniProt A9KEG8, EC 6.3.2.1
  (R)-pantoate + beta-alanine + ATP = (R)-pantothenate + AMP + diphosphate + H(+) [RHEA:10912]
  Location: Cytoplasm
  Function: Catalyzes the condensation of pantoate with beta-alanine in an ATP-dependent reaction via a pantoyl-adenylate intermediate.
  Evidence for the pathway: by sequence model

Pathway: (R)-pantothenate biosynthesis (cofactor biosynthesis) in Coxiella burnetii (strain Dugway 5J108-111).
